PTH
Type: protein
Organism: Homo sapiens
Identifier: P01270
Protein name: Parathyroid hormone

Targets:
PTH up-regulates PTH1R by binding. PMID 18981475
PTH up-regulates PTH2R by binding. PMID 11861531
PTH increases the expression of MMP13 by transcriptional regulation (indirect). PMID 17656568